Pathway figure: TGFB1/SMAD signaling pathways in hepatic fibrosis
Paper: TGF-β/SMAD Pathway and Its Regulation in Hepatic Fibrosis. Fengyun Xu, et al. J Histochem Cytochem. 2016 Mar;64(3):157-167. PMC4810800, F2
Text mining of the figure suggests these Homo sapiens genes: BMP7, SMAD2, SMAD3, SMAD1, SMAD5, SMAD4, SMAD7

Caption: TGF-β1/SMAD signaling pathways in hepatic fibrosis. In hepatic fibrosis, TGF-β1 triggers SMAD2/3, whereas BMP7 activates SMAD1/5/8. Then the phosphorylated SMAD2/3 or SMAD1/5/8 form complexes with SMAD4 and shuttle into the nucleus to regulate gene transcription by binding to DNA sequences or cofactors. In addition, TGF-β1 also activates the inhibitory SMADs (SMAD7) to negatively regulate their signals. Abbreviations: BMPRI, bone morphogenetic protein receptor type I; p, phosphorylation.
